Methionine--tRNA ligase, mitochondrial (MARS2, UniProt Q96GW9)

Organism: Homo sapiens
EC: 6.1.1.10

Reactions catalysed:
L-Methionine + Adenosine triphosphate + tRNA(Met) => L-Methionyl-tRNA(Met) + Adenosine monophosphate + Pyrophosphate